# galactofuranosylgalactofuranosylrhamnosyl-N-acetylglucosaminyl-diphospho-decaprenol beta-1,5/1,6-galactofuranosyltransferase
EC 2.4.1.288
Class: Transferases > Glycosyltransferases > Hexosyltransferases
Systematic name: UDP-alpha-D-galactofuranose:beta-D-galactofuranosyl-(1->5)-beta-D-galactofuranosyl-(1->4)-alpha-L-rhamnopyranosyl-(1->3)-N-acetyl-alpha-D-glucosaminyl-diphospho-trans,octacis-decaprenol 4-beta/5-beta-D-galactofuranosyltransferase
Also called: GlfT2

Reaction
  28 UDP-alpha-D-galactofuranose + beta-D-galactofuranosyl-(1->5)-beta-D-galactofuranosyl-(1->4)-alpha-L-rhamnopyranosyl-(1->3)-N-acetyl-alpha-D-glucosaminyl-diphospho-trans,octacis-decaprenol = 28 UDP + [beta-D-galactofuranosyl-(1->5)-beta-D-galactofuranosyl-(1->6)]14-beta-D-galactofuranosyl-(1->5)-beta-D-galactofuranosyl-(1->4)-alpha-L-rhamnopyranosyl-(1->3)-N-acetyl-alpha-D-glucosaminyl-diphospho-trans,octacis-decaprenol

Reactions in KEGG
  UDP-alpha-D-galactofuranose + Glycolipid 4 <=> UDP + Glycolipid 5 (R12080)

Substrates
  UDP-alpha-D-galactofuranose; beta-D-galactofuranosyl-(1->5)-beta-D-galactofuranosyl-(1->4)-alpha-L-rhamnopyranosyl-(1->3)-N-acetyl-alpha-D-glucosaminyl-diphospho-trans,octacis-decaprenol

Products
  UDP; [beta-D-galactofuranosyl-(1->5)-beta-D-galactofuranosyl-(1->6)]14-beta-D-galactofuranosyl-(1->5)-beta-D-galactofuranosyl-(1->4)-alpha-L-rhamnopyranosyl-(1->3)-N-acetyl-alpha-D-glucosaminyl-diphospho-trans,octacis-decaprenol

Pathways
  Arabinogalactan biosynthesis - Mycobacterium (map00572)
  Metabolic pathways (map01100)

Comment
  Isolated from Mycobacterium tuberculosis. The enzyme adds approximately twenty-eight galactofuranosyl residues with alternating 1->5 and 1->6 links forming a galactan domain with approximately thirty galactofuranosyl residues. Involved in the formation of the cell wall in mycobacteria.

Orthologs
  galactofuranosylgalactofuranosylrhamnosyl-N-acetylglucosaminyl-diphospho-decaprenol beta-1,5/1,6-galactofuranosyltransferase (glft2, K16650)

History
  EC 2.4.1.288 created 2012

References
  Rose NL et al. Development of a coupled spectrophotometric assay for GlfT2, a bifunctional mycobacterial galactofuranosyltransferase. Carbohydr Res 343:2130-9 (2008) PMID:18423586
  May JF et al. A tethering mechanism for length control in a processive carbohydrate polymerization. Proc Natl Acad Sci U S A 106:11851-6 (2009) PMID:19571009
  Wheatley RW et al. Tetrameric structure of the GlfT2 galactofuranosyltransferase reveals a scaffold for the assembly of mycobacterial Arabinogalactan. J Biol Chem 287:28132-43 (2012) PMID:22707726
